Possible Homo sapiens genes, matched automatically to the figure's text: NGF, NTRK1, NTSR1

Caption: NGF or pro-NGF receptor. The NGF binds to TrkA receptor and this interaction induces the activation of pathway signaling to culminate in cell survival. When the pro-NGF binds p75NTR can lead to apoptosis. Abbreviations: NGF, nerve growth factor; p75NTR, p75 neurotrophin receptor.
Paper: The involvement of BDNF, NGF and GDNF in aging and Alzheimer’s disease. Josiane Budni, et al. Aging Dis. 2015 Oct;6(5):331-341. PMC4567216, Figure 2
Pathway figure: NGF or pro-NGF receptor
